Regulation of lymphocyte and macrophage differentiation enabled by bcl6aa Drer
Organism: Danio rerio
Type: Gene Ontology causal activity model
Gene products: bcl6aa

Activities:
1. activity of bcl6aa [mutant phenotype: PMID 36389136]
   is causally upstream of or within regulation of macrophage differentiation [mutant phenotype: PMID 36389136]

2. activity of bcl6aa [mutant phenotype: PMID 36389136]
   is causally upstream of or within regulation of lymphocyte differentiation [mutant phenotype: PMID 36389136]

3. activity of bcl6aa [mutant phenotype: PMID 36389136]
   is causally upstream of or within regulation of macrophage migration [mutant phenotype: PMID 36389136]

4. activity of bcl6aa [mutant phenotype: PMID 36389136]
   is causally upstream of or within regulation of immune response [mutant phenotype: PMID 36389136]
Other statements:
- bcl6aa
- molecular_function
- regulation of lymphocyte differentiation
- regulation of macrophage differentiation